Relations of Homo sapiens TULP1 in Comparative Toxicogenomics Database, through Pathway Commons

TULP1 is affected by Arsenic [PMID 25304211]; benzo[a]pyrene [PMID 27901495]; cadmium atom [PMID 35301059]; testosterone [PMID 33359661].